Pathway: 7-cyano-7-deazaguanine biosynthesis
Organism: Koribacter versatilis (strain Ellin345)

Class: Purine metabolism

Member: 7-cyano-7-deazaguanine synthase, gene queC (Acid345_4644), UniProt Q1IHK6, EC 6.3.4.20
  7-carboxy-7-carbaguanine + NH4(+) + 2 ATP => 7-cyano-7-carbaguanine + 2 AMP + 2 diphosphate + 2 H(+) [RHEA:27982]
  7-carboxy-7-carbaguanine + ATP + H(+) => 7-carboxyadenylyl-7-carbaguanine + diphosphate [RHEA:85175]
  7-carboxyadenylyl-7-carbaguanine + NH4(+) => 7-amido-7-carbaguanine + AMP + 2 H(+) [RHEA:85179]
  7-amido-7-carbaguanine + ATP => 7-iminomethyladenylyl-7-carbaguanine + diphosphate [RHEA:85183]
  7-iminomethyladenylyl-7-carbaguanine => 7-cyano-7-carbaguanine + AMP + H(+) [RHEA:85187]
  Cofactors: Zn(2+)
  Function: Catalyzes the ATP-dependent conversion of 7-carboxy-7-deazaguanine (CDG) to 7-cyano-7-deazaguanine (preQ(0)).
  Evidence for the pathway: by sequence model
Member: 7-carboxy-7-deazaguanine synthase, gene queE (Acid345_4643), UniProt Q1IHK7, EC 4.3.99.3
  6-carboxy-5,6,7,8-tetrahydropterin + H(+) = 7-carboxy-7-carbaguanine + NH4(+) [RHEA:27974]
  Cofactors: [4Fe-4S] cluster, S-adenosyl-L-methionine, Mg(2+)
  Function: Catalyzes the complex heterocyclic radical-mediated conversion of 6-carboxy-5,6,7,8-tetrahydropterin (CPH4) to 7-carboxy-7-deazaguanine (CDG), a step common to the biosynthetic pathways of all 7-deazapurine-containing compounds.
  Evidence for the pathway: by sequence model
